# HutR - Staphylococcaceae

Organism: Staphylococcaceae
Source: RegPrecise 3
Regulator type: Transcription factor
Regulation mode: activator (repressor)
Genomes: Staphylococcus aureus subsp. aureus N315 (4 genes); Staphylococcus saprophyticus subsp. saprophyticus ATCC 15305 (3 genes); Staphylococcus carnosus subsp. carnosus TM300 (4 genes); Macrococcus caseolyticus JCSC5402 (3 genes); Staphylococcus capitis SK14 (3 genes)
Most common sites: ATAATTAGTTTATTTAT, ATAAATAAACTAATTAT, ATAATTAGTTAATTTGT, ATAGTTAGTTTATTTAT, ATAAATAAACTAACTAT, ATAAATAATTAGTTTAT

Regulated gene orthologs, most conserved first:
- hutU (urocanate hydratase): 5 of 5 genomes (SA2122, SSP0572, Sca_1828, MCCL_1457, STACA0001_1156)
- hutI (imidazolonepropionase): 5 of 5 genomes (SA2121, SSP0573, Sca_1827, MCCL_1456, STACA0001_1157)
- hutR (predicted regulator of histidine utilization, LysR family): 5 of 5 genomes (SA2123, SSP0571, Sca_1830, MCCL_1458, STACA0001_1155)
- hutP (predicted histidine transporter): 2 of 5 genomes (SA0308, Sca_1829)

Biological process: Histidine utilization
Effector: Histidine
Regulator family: LysR
